A KEGG ortholog group

Functional classification:
- KEGG Orthology (KO) > Brite Hierarchies > Protein families: genetic information processing > Transcription factors
- Transcription factors > Eukaryotic type > Zinc finger > Cys6 metabolic regulators in fungi

This ortholog is transcription activator of gluconeogenesis.
KEGG ortholog K27389
Symbol: RDS2, ERT1, GSM1

Genes in model organisms:
- Saccharomyces cerevisiae (budding yeast): ERT1, GSM1, RDS2

References:
- Gasmi N et al. The switch from fermentation to respiration in Saccharomyces cerevisiae is regulated by the Ert1 transcriptional activator/repressor. Genetics 198:547-60 (2014) doi:10.1534/genetics.114.168609
- Akache B and Turcotte B. New regulators of drug sensitivity in the family of yeast zinc cluster proteins. J Biol Chem 277:21254-60 (2002) doi:10.1074/jbc.M202566200
